HOXA7 (homeobox A7)
Homo sapiens, CollecTRI2

Regulator class: DNA-binding transcription factor
Content: signed links from curated resources and from text mining of abstracts (ExTRI2); counts in brackets are statements of an increase or a decrease

Activated targets (18):
- CCL2 (C-C motif chemokine ligand 2): ExTRI2; PMID 37248653
- CCNE1 (cyclin E1): ExTRI2 (3 up, 0 down); PMID 25501982
- CDH1 (cadherin 1): ExTRI2, TRRUST (2 up, 0 down); PMID 11742062
- CDK2 (cyclin dependent kinase 2): ExTRI2 (3 up, 0 down); PMID 25501982
- CXCL3 (C-X-C motif chemokine ligand 3): ExTRI2; PMID 35183163
- EGFR (epidermal growth factor receptor): ExTRI2, GEREDB (4 up, 0 down); PMID 20540809
- ESR1 (estrogen receptor 1): ExTRI2 (3 up, 0 down); PMID 24099775
- GDNF (glial cell derived neurotrophic factor): ExTRI2; PMID 17785448, 14673635
- HOXB5 (homeobox B5): ExTRI2; PMID 10668976
- HOXB9 (homeobox B9): ExTRI2; PMID 10668976
- KIT (KIT proto-oncogene, receptor tyrosine kinase): ExTRI2; PMID 12181065
- MMP9 (matrix metallopeptidase 9): ExTRI2; PMID 27677590
- PCGF2 (polycomb group ring finger 2): ExTRI2; PMID 22085718
- PGR (progesterone receptor): ExTRI2 (2 up, 0 down); PMID 24099775
- SIX2 (SIX homeobox 2): ExTRI2 (4 up, 0 down); PMID 17785448, 19716816
- SNAI1 (snail family transcriptional repressor 1): ExTRI2 (3 up, 0 down); PMID 27600149, 37705027
- TERT (telomerase reverse transcriptase): ExTRI2, TRRUST; PMID 20686504
- WT1 (WT1 transcription factor): ExTRI2 (3 up, 0 down); PMID 10822272

Repressed targets (8):
- RUNX2 (RUNX family transcription factor 2): ExTRI2 (0 up, 2 down); PMID 23628015
- VIM (vimentin): ExTRI2, TRRUST (1 up, 1 down); PMID 11742062
- IVL (involucrin): ExTRI2, TRRUST, SIGNOR, NTNU Curated (1 up, 5 down); PMID 11435435
- MEIS1 (Meis homeobox 1): ExTRI2, GEREDB (1 up, 1 down); PMID 16648484, 24548444
- KRT10 (keratin 10): ExTRI2, TRRUST, SIGNOR (1 up, 4 down); PMID 11435435
- BGLAP (bone gamma-carboxyglutamate protein): ExTRI2; PMID 32170021
- TGM1 (transglutaminase 1): ExTRI2, TFactS, SIGNOR (0 up, 6 down); PMID 11435435
- ALDH1A1 (aldehyde dehydrogenase 1 family member A1): ExTRI2 (2 up, 2 down); PMID 9819390, 12586625

Targets with no sign in the literature, given a positive sign by the database's default rules (16):
- FGF2 (fibroblast growth factor 2): ExTRI2; PMID 21626505
- VEGFA (vascular endothelial growth factor A): ExTRI2; PMID 21626505
- EMX2 (empty spiracles homeobox 2): ExTRI2; PMID 18973687
- PTPA (protein phosphatase 2 phosphatase activator): ExTRI2; PMID 9009195
- MYC (MYC proto-oncogene, bHLH transcription factor): ExTRI2; PMID 21626505
- TLX2 (T cell leukemia homeobox 2): ExTRI2; PMID 9176664
- ESR2 (estrogen receptor 2): ExTRI2; PMID 24099775
- CCND1 (cyclin D1): ExTRI2; PMID 21626505
- ODC1 (ornithine decarboxylase 1): ExTRI2; PMID 21626505
- LGALS1 (galectin 1): ExTRI2; PMID 7707367
- HOXA9 (homeobox A9): ExTRI2; PMID 29760161
- HOXA13 (homeobox A13): ExTRI2; PMID 29760161
- NPY4R (neuropeptide Y receptor Y4): ExTRI2; PMID 9009195
- TCF21 (transcription factor 21): ExTRI2; PMID 10944221
- TLX3 (T cell leukemia homeobox 3): ExTRI2; PMID 7747804
- NR4A3 (nuclear receptor subfamily 4 group A member 3): ExTRI2; PMID 15384172
